Relations of Homo sapiens CFAP298-TCP10L in Comparative Toxicogenomics Database, through Pathway Commons

CFAP298-TCP10L is affected by acrylamide [PMID 32763439].